SO2282 regulon
Shewanella sp W3-18-1, RegPrecise 3

Biological process: Metabolite transport
Regulator family: GntR/MocR
Regulator locus tag: Sputw3181_1877
Regulog: SO2282 - Shewanellaceae
Regulator type: Transcription factor
Size: 2 genes in 2 operons
Method: comparative genomics reconstruction; positions are relative to the first gene's start codon

Regulated operons:
Operon SO2282
  Sites: AATTGTATG-(0)-CATACATTG at -97 (score 7); TATTGTTAT-(1)-GGTACAATT at -22 (score 7.7)
  SO2282 (Sputw3181_1877): Transcriptional regulator, GntR family
Operon PF01810
  Sites: AATTGTACC-(1)-ATAACAATA at -104 (score 7.7); CAATGTATG-(0)-CATACAATT at -28 (score 7)
  PF01810 (Sputw3181_1878): Transporter, LysE family
